Ketogluconate Metabolism (SMP0002017, PW002003)

Organism: Escherichia coli
Category: Metabolite Pathway / Metabolic

Description:
The ketogluconate metabolism starts with the degradation of 2,5-didehydro-D-gluconate either  through a NADPH dependent 2,5-diketo-D-gluconate reductase resulting in the release of a NADP and 5-dehydro-D-gluconate or through a NADPH dependent 2,5-diketo-D-gluconate reductase protein complex resulting in the release of a NADP and a 2-keto-L-gulonate. The 2-keto-L-gulonate interacts with a NADPH 2-keto-L-gulonate reductase resulting in a NADP and a L-idonate. The L-idonate interacts with a NADP L-idonate 5-dehydrogenase resulting in the release of hydrogen ion, a NADPH and a 5-dehydro-D-gluconate. The 5-dehydro-D-gluconate interacts with a NADPH driven 5-keto-D-gluconate 5-reductase resulting in the release of a NADP and a D-gluconate. The other way to produce D-gluconate is by having 2,5-Didehydro-D-gluconate interacting with a NADPH and hydrogen ion resulting in the release of a NADP and a 2-keto-D-gluconate which then interact with NADPH a 2-keto-D-gluconate reductase resulting in a NADP and a D-gluconate The D-gluconate is phosphorylated by an ATP driven D-gluconate kinase resulting in a ADP, a hydrogen ion and a D-gluconate 6-phosphate. This compound can either join the Entner-Doudoroff pathway or be metabolized by a NADP dependent 6-phosphogluconate dehydrogenase resulting in a NADPH, a carbon dioxide and a D-ribulose 5-phosphate. The Entner-doudoroff pathway is dehydrated by a phosphogluconate dehydratase resulting in a water molecule and a 2-dehydro-3-deoxy-D-gluconate 6-phosphate. This compound then interacts with a 2-keto-3-deoxygluconate 6-phosphate aldolase resulting in a D-glyceraldehyde 3-phosphate and a pyruvic acid. The d-glyceraldehyde 3-phosphate is incorporated into a glycolysis while the pyruvic acid is decarboxylated into acetyl CoA

Proteins:
Phosphogluconate dehydratase (edd, P0ADF6); Glyoxylate/hydroxypyruvate reductase B (ghrB, P37666); 2,3-diketo-L-gulonate reductase (yiaK, P37672); 6-phosphogluconate dehydrogenase, decarboxylating (gnd, P00350); KHG/KDPG aldolase (eda, P0A955); Thermosensitive gluconokinase (idnK, P39208); 2,5-diketo-D-gluconic acid reductase A (dkgA, Q46857); Gluconate 5-dehydrogenase (idnO, P0A9P9); 2,5-diketo-D-gluconic acid reductase B (dkgB, P30863); L-idonate 5-dehydrogenase (idnD, P39346)

Metabolites:
2,5-Diketo-D-gluconate; 2-Keto-3-deoxy-6-phosphogluconic acid; 2-Keto-L-gluconate; 5-Keto-D-gluconate; Adenosine diphosphate; Adenosine triphosphate; Carbon dioxide; D-Glyceraldehyde 3-phosphate; D-Ribulose 5-phosphate; Gluconic acid; Hydrogen Ion; L-Idonate; NADP; NADPH; Pyruvic acid; Water; gluconate 6-phosphate

Reactions:
1. Hydrogen Ion + NADPH + 2,5-Diketo-D-gluconate => 5-Keto-D-gluconate + NADP; enzyme: glyoxylate reductase (ghrB); EC 1.1.1.79
2. 5-Keto-D-gluconate + Hydrogen Ion + NADPH => Gluconic acid + NADP; enzyme: Gluconate 5-dehydrogenase (idnO); EC 1.1.1.69
3. Gluconic acid + Adenosine triphosphate => Adenosine diphosphate + Hydrogen Ion + gluconate 6-phosphate; enzyme: Thermosensitive gluconokinase (idnK); EC 2.7.1.12
4. gluconate 6-phosphate => Water + 2-Keto-3-deoxy-6-phosphogluconic acid; enzyme: Phosphogluconate dehydratase (edd); EC 4.2.1.12
5. 2-Keto-3-deoxy-6-phosphogluconic acid => D-Glyceraldehyde 3-phosphate + Pyruvic acid; enzyme: multifunctional 2-keto-3-deoxygluconate 6-phosphate aldolase and 2-keto-4-hydroxyglutarate aldolase and oxaloacetate decarboxylase (eda); EC 4.1.3.16
6. NADP + gluconate 6-phosphate => Carbon dioxide + D-Ribulose 5-phosphate + NADPH; enzyme: 6-phosphogluconate dehydrogenase (gnd)
7. Hydrogen Ion + NADPH + 2,5-Diketo-D-gluconate => 2-Keto-L-gluconate + NADP; enzyme: methylglyoxal reductase (dkgB, dkgA); EC 1.1.1.274
8. 2-Keto-L-gluconate + Hydrogen Ion + NADPH => NADP + L-Idonate; enzyme: glyoxylate reductase (ghrB)
9. NADP + L-Idonate => 5-Keto-D-gluconate + Hydrogen Ion + NADPH; enzyme: L-idonate 5-dehydrogenase (idnD); EC 1.1.1.264
10. 2-Keto-L-gluconate + Hydrogen Ion + NADPH => Gluconic acid + NADP; enzyme: 2,3-diketo-L-gulonate reductase (yiaK)

Linked pathways:
Pentose Phosphate (SMP0121065) via D-Ribulose 5-phosphate

References:
PMID 9811658, PMID 10427017, PMID 19054114, PMID 1624451, PMID 15659677, PMID 9657988, PMID 8751891, PMID 8041620, PMID 9278503, PMID 16738553, PMID 6255418, PMID 7610040, PMID 14718529